Valine, leucine and isoleucine degradation in an organism that the file does not name
Subsystem of OptFlux repository model iAL1006, a genome-scale metabolic model of an organism that the file does not name. It holds 21 reactions and 31 genes.

reaction | equation | compartment | EC | gene rule | PMID
r0675: L-isoleucine:2-oxoglutarate aminotransferase | L-glutamate_C5H9NO4 + 3-methyl-2-oxopentanoate_C6H10O3 <-> L-isoleucine_C6H13NO2 + 2-oxoglutarate_C5H6O5 | mitochondria | 2.6.1.42 | (((Pc12g12060 or Pc22g16780) or Pc22g20630) or Pc21g10820) or Pc22g22510 | -
r0679: (S)-3-hydroxy-3-methylglutaryl-CoA acetoacetate-lyase (acetyl-CoA-forming) | (S)-3-hydroxy-3-methylglutaryl-CoA_C27H44N7O20P3S -> acetyl-CoA_C23H38N7O17P3S + acetoacetate_C4H6O3 | mitochondria | 4.1.3.4 | Pc20g14670 or Pc21g09480 | -
r0678: (S)-3-hydroxy-3-methylglutaryl-CoA hydro-lyase (trans-3-methylglutaconyl-CoA-forming) | (S)-3-hydroxy-3-methylglutaryl-CoA_C27H44N7O20P3S <-> H2O_H2O + trans-3-methylglutaconyl-CoA_C27H42N7O19P3S | mitochondria | 4.2.1.18 | Pc13g09810 | -
r0677: 3-methylcrotonoyl-CoA:carbon-dioxide ligase (ADP-forming) | ATP_C10H16N5O13P3 + H2O_H2O + CO2_CO2 + 3-methylbut-2-enoyl-CoA_C26H42N7O17P3S -> ADP_C10H15N5O10P2 + phosphate_H3O4P + trans-3-methylglutaconyl-CoA_C27H42N7O19P3S | mitochondria | 6.4.1.4 | Pc21g01060 and Pc21g01110 | -
r0670: (S)-3-hydroxyisobutyryl-CoA hydro-lyase | methacrylyl-CoA_C25H40N7O17P3S + H2O_H2O -> (S)-3-hydroxyisobutyryl-CoA_C25H42N7O18P3S | mitochondria | 4.2.1.17 | Pc22g20370 or Pc22g20810 | -
r0680: 3-hydroxy-2-methylpropanoyl-CoA hydrolase | H2O_H2O + (S)-3-hydroxyisobutyryl-CoA_C25H42N7O18P3S -> coenzyme A_C21H36N7O16P3S + 3-hydroxy-2-methylpropanoate_C4H8O3 | mitochondria | 3.1.2.4 | Pc21g08400 | -
r0674: acetyl-CoA:propanoyl-CoA 2-C-acetyltransferase; 2-methylacetoacetyl-CoA thiolase | coenzyme A_C21H36N7O16P3S + 2-methylacetoacetyl-CoA_C26H42N7O18P3S -> acetyl-CoA_C23H38N7O17P3S + propionyl-CoA_C24H40N7O17P3S | mitochondria | 2.3.1.16 | Pc13g12930 or Pc21g04680 | -
r0666: (S)-2-methylbutanoyl-CoA:enzyme N6-(dihydrolipoyl)lysine S-(2-methylbutanoyl)transferase | coenzyme A_C21H36N7O16P3S + S-(2-methylbutanoyl)-dihydrolipoamide-[enzyme]_C13H24NO2S2R -> 2-methylbutanoyl-CoA_C26H44N7O17P3S + dihydrolipoamide-[enzyme]_C8H16NOS2R | mitochondria | 2.3.1.168 | Pc22g05180 | -
r0668: enzyme N6-(dihydrolipoyl)lysine:NAD+ oxidoreductase | NAD(+)_C21H27N7O14P2 + dihydrolipoamide-[enzyme]_C8H16NOS2R -> NADH_C21H29N7O14P2 + lipoamide-[enzyme]_C8H14NOS2R | mitochondria | 1.8.1.4 | Pc20g04720 | -
r0664: 4-methyl-2-oxopentanoate:[dihydrolipoyllysine-residue (2-methylpropanoyl)transferase] lipoyllysine 2-oxidoreductase (decarboxylating, acceptor-2-methylpropanoylating) | lipoamide-[enzyme]_C8H14NOS2R + 4-methyl-2-oxopentanoate_C6H10O3 -> S-(3-methylbutanoyl)-dihydrolipoamide-[enzyme]_C13H24NO2S2R + CO2_CO2 | mitochondria | 1.2.4.4 | Pc12g11200 or Pc12g08790 | -
r0667: 3-methylbutanoyl-CoA:enzyme N6-(dihydrolipoyl)lysine S-(3-methylbutanoyl)transferase | S-(3-methylbutanoyl)-dihydrolipoamide-[enzyme]_C13H24NO2S2R + coenzyme A_C21H36N7O16P3S -> 3-isovaleryl-CoA_C26H44N7O17P3S + dihydrolipoamide-[enzyme]_C8H16NOS2R | mitochondria | 2.3.1.168 | Pc22g05180 | -
r0676: isovaleryl-CoA dehydrogenase | 3-isovaleryl-CoA_C26H44N7O17P3S + FAD_C27H33N9O15P2 -> FADH2_C27H35N9O15P2 + 3-methylbut-2-enoyl-CoA_C26H42N7O17P3S | mitochondria | 1.3.99.10 | Pc21g01100 | -
r0663: (S)-3-methyl-2-oxopentanoate:[dihydrolipoyllysine-residue (2-methylpropanoyl)transferase] lipoyllysine 2-oxidoreductase (decarboxylating, acceptor-2-methylpropanoylating) | lipoamide-[enzyme]_C8H14NOS2R + 3-methyl-2-oxopentanoate_C6H10O3 -> S-(2-methylbutanoyl)-dihydrolipoamide-[enzyme]_C13H24NO2S2R + CO2_CO2 | mitochondria | 1.2.4.4 | Pc12g11200 or Pc12g08790 | -
r0662: 3-methyl-2-oxobutanoate:[dihydrolipoyllysine-residue (2-methylpropanoyl)transferase] lipoyllysine 2-oxidoreductase (decarboxylating, acceptor-2-methylpropanoylating) | lipoamide-[enzyme]_C8H14NOS2R + 3-methyl-2-oxobutanoate_C5H8O3 -> S-(2-methylpropionyl)-dihydrolipoamide-[enzyme]_C12H22NO2S2R + CO2_CO2 | mitochondria | 1.2.4.4 | Pc12g11200 or Pc12g08790 | -
r0665: 2-methylpropanoyl-CoA:enzyme N6-(dihydrolipoyl)lysine S-(2-methylpropanoyl)transferase | S-(2-methylpropionyl)-dihydrolipoamide-[enzyme]_C12H22NO2S2R + coenzyme A_C21H36N7O16P3S -> isobutyryl-CoA_C25H42N7O17P3S + dihydrolipoamide-[enzyme]_C8H16NOS2R | mitochondria | 2.3.1.168 | Pc22g05180 | -
r0669: 2-methylpropanoyl-CoA:(acceptor) 2,3-oxidoreductase | isobutyryl-CoA_C25H42N7O17P3S + FAD_C27H33N9O15P2 -> methacrylyl-CoA_C25H40N7O17P3S + FADH2_C27H35N9O15P2 | mitochondria | 1.3.99.2 | Pc16g13490 | -
r0673: (2S,3S)-3-hydroxy-2-methylbutanoyl-CoA:NAD+ oxidoreductase | NAD(+)_C21H27N7O14P2 + (S)-3-hydroxy-2-methylbutyryl-CoA_C26H44N7O18P3S <-> NADH_C21H29N7O14P2 + 2-methylacetoacetyl-CoA_C26H42N7O18P3S | mitochondria | 1.1.1.35 | (((((Pc19g00500 or Pc13g10010) or Pc21g05290) or (((Pc22g09670 and Pc13g12440) and Pc19g00460) and Pc19g00500)) or Pc13g10010) or Pc21g05290) or (Pc22g09670 and Pc22g00240) | -
r0681: 3-hydroxy-2-methylpropanoate:NAD+ oxidoreductase | NAD(+)_C21H27N7O14P2 + 3-hydroxy-2-methylpropanoate_C4H8O3 <-> NADH_C21H29N7O14P2 + 3-oxo-2-methylpropanoate_C4H6O3 | mitochondria | 1.1.1.31, 1.1.1.35 | Pc21g20910 or Pc19g00460 | -
r0682: 2-methyl-3-oxopropanoate:NAD+ oxidoreductase (CoA-propanoylating) | NAD(+)_C21H27N7O14P2 + coenzyme A_C21H36N7O16P3S + 3-oxo-2-methylpropanoate_C4H6O3 -> NADH_C21H29N7O14P2 + propionyl-CoA_C24H40N7O17P3S + CO2_CO2 | mitochondria | 1.2.1.27 | Pc20g11520 or Pc22g02810 | -
r0671: (S)-2-methylbutanoyl-CoA:acceptor 2,3-oxidoreductase | FAD_C27H33N9O15P2 + 2-methylbutanoyl-CoA_C26H44N7O17P3S -> FADH2_C27H35N9O15P2 + 2-methylcrotonoyl-CoA_C26H42N7O17P3S | mitochondria | 1.3.99.2 | Pc16g13490 | -
r0672: (2S,3S)-3-hydroxy-2-methylbutanoyl-CoA hydro-liase | H2O_H2O + 2-methylcrotonoyl-CoA_C26H42N7O17P3S -> (S)-3-hydroxy-2-methylbutyryl-CoA_C26H44N7O18P3S | mitochondria | 4.2.1.17 | Pc22g20370 or Pc22g20810 | -